Caption: Functional assignment of enzymes in the tln cluster. (A) Proposed biosynthetic pathway of the tln cluster. AT, acyltransferase; DH, dehydratase; ER, enoylreductase; KR, ketoreductase; PT, product template; SAH, S-adenosylhomocysteine. (B) Extracted LC/MS traces of reconstitution of TlnA through TlnF activity in S. cerevisiae BJ5464-NpgA. EIC, extracted ion chromatogram.
Paper: Genome mining and biosynthesis of a polyketide from a biofertilizer fungus that can facilitate reductive iron assimilation in plant. Mengbin Chen, et al. Proc Natl Acad Sci U S A. 2019 Mar 19;116(12):5499-5504. PMC6431147, F3
Pathway figure: Functional assignment of enzymes in the tln cluster
